Vmn1r219 (MGI:MGI:2159676)
GO-CAM causal activity model. Organism: Mus musculus.

Annotated activities:
- Vmn1r219 acts causally upstream of or within response to pheromone [sequence similarity: PMID 11802169]
- Vmn1r219 has pheromone binding [sequence similarity: PMID 11802169]
- Vmn1r219 has pheromone receptor activity [sequence similarity: PMID 11802169]
Other statements:
- Vmn1r219 (located in plasma membrane) [sequence similarity: PMID 11802169]